Pathway figure: Coenzyme A biosynthetic pathway in E
Paper: Characterization and validation of Entamoeba histolytica pantothenate kinase as a novel anti-amebic drug target. Arif Nurkanto, et al. Int J Parasitol Drugs Drug Resist. 2018 Apr;8(1):125-136. PMC6114107, F1

Caption: Coenzyme A biosynthetic pathway in E. histolytica. ID numbers of individual enzymes in AmoebaDB are also shown. PanK, pantothenate kinase; PPCS-PPCDC, bifunctional phosphopantothenoylcysteine synthetase and phosphopantothenoylcysteine decarboxylase; PPAT, phosphopantetheine adenylyltransferase; and DPCK, dephosphocoenzyme A kinase.
